Sulfur relay system (SBML model, repository biomodels-net/path2models)

Organism: Homo sapiens
Annotated as: KEGG hsa04122

Model of “Sulfur relay system” in “Homo sapiens (human)”
Ubiquitin and ubiquitin-like proteins (Ubls) are signalling messengers that control many cellular functions, such as cell proliferation, apoptosis, and DNA repair. It is suggested that Ub-protein modification evolved from prokaryotic sulfurtransfer systems. Molybdenum cofactor (Moco) and thiamin are sulfur-containing cofactors whose biosynthesis includes a key sulfur transfer step that uses unique sulfur carrier proteins, MoaD and ThiS. Ubiquitin, MoaD, and ThiS are all structurally related proteins whose C-termini are activated through adenylation by homologous E1-like enzymes. s2T biosynthesis may share similar chemistry with Moco and thiamin synthesis. In Saccharomyces cerevisiae, Urm1 and Uba4 function as part of a ubl protein conjugation system, though they have sequence homology to bacterial sulfur-transfer enzymes and the ability to function in sulfur transfer.
Original Entry
KGML comment: “Creation date: Nov 1, 2010 18:02:56 +0900 (JST)”
KGML version was: 0.71

Compartments: Sulfur relay system (size 1)

Species
- L-Cysteine: symbol qual_LCysteine; KEGG C00097; CHEBI:17561. Original Kegg Entry L-2-Amino-3-mercaptopropionic acid All given names: L-Cysteine L-2-Amino-3-mercaptopropionic acid Formula: C3H7NO2S
- L-Alanine: symbol qual_LAlanine; KEGG C00041; CHEBI:16977. Original Kegg Entry L-alpha-Alanine All given names: L-Alanine L-2-Aminopropionic acid L-alpha-Alanine Formula: C3H7NO2
- MOCS3: symbol qual_MOCS3; KEGG hsa:27304; GeneID 27304; OMIM:609277; Ensembl ENSG00000124217; UniProt O95396 MOCS3; hgnc HGNC:15765. Original Kegg Entry Description for “MOCS3, MGC9252, UBA4, dJ914P20.3”: molybdenum cofactor synthesis 3
- URM1: symbol qual_URM1; KEGG hsa:81605; GeneID 81605; OMIM:612693; Ensembl ENSG00000167118; UniProt Q9BTM9 URM1; hgnc HGNC:28378. Original Kegg Entry Description for “URM1, C9orf74, MGC2668”: ubiquitin related modifier 1
- NFS1: symbol qual_NFS1; KEGG hsa:9054; GeneID 9054; OMIM:603485; Ensembl ENSG00000244005; UniProt Q9Y697 NFS1; UniProt B4DXK9 NFS1; UniProt F5GYK5 NFS1; UniProt Q53FP3. Original Kegg Entry Description for “NFS1, IscS, NIFS”: NFS1 nitrogen fixation 1 homolog (S. cerevisiae) (EC:2.8.1.7)
- CTU2: symbol qual_CTU2; KEGG hsa:348180; GeneID 348180; Ensembl ENSG00000174177; UniProt Q2VPK5 CTU2; hgnc HGNC:28005. Original Kegg Entry Description for “CTU2, C16orf84, MGC131681, MGC148063, MGC148064, NCS2, UPF0432”: cytosolic thiouridylase subunit 2 homolog (S. pombe)
- CTU1: symbol qual_CTU1; KEGG hsa:90353; GeneID 90353; OMIM:612694; Ensembl ENSG00000142544; UniProt Q7Z7A3 CTU1; hgnc HGNC:29590; EC 2.7.7.-. Original Kegg Entry Description for “CTU1, ATPBD3, MGC17332, NCS6”: cytosolic thiouridylase subunit 1 homolog (S. pombe)
- TST: symbol qual_TST; KEGG hsa:4357; KEGG hsa:7263; GeneID 4357; GeneID 7263; OMIM:602496; OMIM:180370; Ensembl ENSG00000128309; Ensembl ENSG00000128311. Original Kegg Entry Description for “MPST, MGC24539, MST, TST2”: mercaptopyruvate sulfurtransferase (EC:2.8.1.2) Description for “TST, MGC19578, RDS”: thiosulfate sulfurtransferase (rhodanese) (EC:2.8.1.1)
- Ubiquitin mediated proteolysis: symbol qual_Ubiquitin_mediated_proteolysis; KEGG hsa04120; GO:0016567. Original Kegg Entry Ubiquitin mediated proteolysis - Homo sapiens (human)
- tRNA uridine: symbol qual_tRNA_uridine; KEGG C00868. Original Kegg Entry tRNA uridine Formula: C9H13N2O9P(C5H8O6PR)n(C5H8O6PR)n
- tRNA containing s2U: symbol qual_tRNA_containing_s2U; KEGG C17322. Original Kegg Entry tRNA containing s2U All given names: tRNA containing 2-thiouridine tRNA containing s2U Formula: C9H13N2O8PS(C5H8O6PR)n(C5H8O6PR)n
- TRMU: symbol qual_TRMU; KEGG hsa:55687; GeneID 55687; OMIM:610230; Ensembl ENSG00000100416; UniProt O75648 TRMU; hgnc HGNC:25481; EC 2.8.1.-. Original Kegg Entry Description for “TRMU, MGC99627, MTO2, MTU1, TRMT, TRMT1, TRNT1”: tRNA 5-methylaminomethyl-2-thiouridylate methyltransferase
- Thiamine metabolism: symbol qual_Thiamine_metabolism; KEGG hsa00730; GO:0006772. Original Kegg Entry Thiamine metabolism - Homo sapiens (human)
- MOCS2: symbol qual_MOCS2; KEGG hsa:4338; GeneID 4338; OMIM:603708; Ensembl ENSG00000164172; UniProt O96007 MOCS2; UniProt O96033 MOCS2; hgnc HGNC:7193; EC 2.-.-.-. Original Kegg Entry Description for “MOCS2, MCBPE, MOCO1, MOCS2A, MOCS2B, MPTS”: molybdenum cofactor synthesis 2
- Thiamin: symbol qual_Thiamin; KEGG C00378; CHEBI:18385. Original Kegg Entry Antiberiberi factor All given names: Thiamine Thiamin Vitamin B1 Aneurin Antiberiberi factor Formula: C12H17N4OS
- H2Dtpp-mP: symbol qual_H2DtppmP; KEGG C05924; CHEBI:44074. Original Kegg Entry H2Dtpp-mP All given names: Molybdopterin Pyranopterin H2Dtpp-mP Formula: C10H14N5O6PS2
- cPMP: symbol qual_cPMP; KEGG C18239; CHEBI:60210. Original Kegg Entry cPMP All given names: Precursor Z Cyclic pyranopterin monophosphate cPMP Formula: C10H14N5O8P
- GTP: symbol qual_GTP; KEGG C00044; CHEBI:15996. Original Kegg Entry Guanosine 5'-triphosphate All given names: GTP Guanosine 5'-triphosphate Formula: C10H16N5O14P3
- SAM: symbol qual_SAM; KEGG C00019; CHEBI:15414. Original Kegg Entry SAM All given names: S-Adenosyl-L-methionine S-Adenosylmethionine AdoMet SAM Formula: C15H22N6O5S
- Molybdenum cofactor: symbol qual_Molybdenum_cofactor; KEGG C18237. Original Kegg Entry Molybdenum cofactor All given names: Molybdoenzyme molybdenum cofactor Molybdenum cofactor Formula: C10H12MoN5O8PS2
- MOCS1: symbol qual_MOCS1; KEGG hsa:4337; GeneID 4337; OMIM:603707; Ensembl ENSG00000124615; UniProt Q9NZB8 MOCS1; hgnc HGNC:7190. Original Kegg Entry Description for “MOCS1, KIAA0381, MIG11, MOCOD”: molybdenum cofactor synthesis 1

Logical rules
- TST: 
   inputs: NFS1 (activates)
- MOCS3: 
   inputs: TST (activates)
- MOCS3: 
   inputs: NFS1 (activates)
- MOCS3: 
   inputs: NFS1 (activates)
- MOCS3: 
   inputs: URM1 (activates)
- CTU2: 
   inputs: CTU1 (activates)
- MOCS3: 
   inputs: MOCS2 (regulates)
- MOCS2: 
   inputs: MOCS2 (regulates)